YWHAQ
Type: protein
Organism: Homo sapiens
Identifier: P27348
Protein name: 14-3-3 protein theta

Curated causal relations that act on it:
- CSNK1A1 (Casein kinase I isoform alpha) down-regulates the activity of YWHAQ by phosphorylation at Ser232 (LTLWTSDsAGEECDA).
  Evidence (PMID 9360956; in vitro): This protein kinase has been identified as casein kinase Ialpha (CKIalpha) by peptide mapping analysis and sequencing. Among mammalian 14-3-3, only 14-3-3 tau possesses a phosphorylatable residue at the same position (Ser-233), and we show that this residue is also phosphorylated by CKI. In addition, we show that 14-3-3 zeta is exclusively phosphorylated on Thr-233 in human embryonic kidney 293 cells. The residue 233 is located within a region shown to be important for the association of 14-3-3 to target proteins.
- CSNK2A1 (Casein kinase II subunit alpha) down-regulates the activity of YWHAQ by phosphorylation at Ser232 (LTLWTSDsAGEECDA).
  Evidence (PMID 25862939; Homo sapiens): The neuroprotective effect of 14-3-3theta against rotenone toxicity is dependent on the inhibition of the pro-apoptotic factor Bax Phosphorylation at S232 induced by rotenone is reduced by casein kinase inhibitors, and is not dependent on alphasyn.  The S232D mutant partially reduced the ability of 14-3-3theta to inhibit Bax activation in response to rotenone. Based on these findings, we propose that phosphorylation of 14-3-3s at serine 232 contributes to the neurodegenerative process in PD.
- BCR (Breakpoint cluster region protein) acts, with unknown effect, on YWHAQ by phosphorylation at Ser232 (LTLWTSDsAGEECDA).
  Evidence (PMID 16045749; in vitro): We show here that BCR interacts with at least five isoforms of 14-3-3 in vivo and phosphorylates 14-3-3tau on Ser233 and to a lesser extent 14-3-3zeta on Thr233